Organism: Homo sapiens
Source: CollecTRI2
Regulator class: DNA-binding transcription factor
Content: signed links from curated resources and from text mining of abstracts (ExTRI2); counts in brackets are statements of an increase or a decrease

Activated targets (4):
- CDKN2A (cyclin dependent kinase inhibitor 2A): ExTRI2 (3 up, 0 down); PMID 26487755
- HLCS (holocarboxylase synthetase): ExTRI2; PMID 10379887
- HSD3B1 (hydroxy-delta-5-steroid dehydrogenase, 3 beta- and steroid delta-isomerase 1): ExTRI2; PMID 22775265, 31351905, 15131259
- KCNIP3 (potassium voltage-gated channel interacting protein 3): ExTRI2; PMID 10379887

Repressed targets (1):
- GRK3 (G protein-coupled receptor kinase 3): ExTRI2 (0 up, 3 down); PMID 36907139

Targets with no sign in the literature, given a positive sign by the database's default rules (1):
- CSH2 (chorionic somatomammotropin hormone 2): ExTRI2; PMID 9148898

Regulator: TEAD3 (TEA domain transcription factor 3)
